(9Z,11E)-tetradec-9,11-dienoyl-CoA (cpd34466) in ModelSEED biochemistry

formula C35H54N7O17P3S, charge -4, mass 969.83; SMILES CC/C=C/C=C\CCCCCCCC(=O)SCCNC(=O)CCNC(=O)[C@H](O)C(C)(C)COP(=O)([O-])OP(=O)([O-])OC[C@H]1O[C@@H](n2cnc3c(N)ncnc32)[C@H](O)[C@@H]1OP(=O)([O-])[O-]; InChIKey RMTCMUDBLNTPLD-YOAJCLNOSA-J

Synonyms: (Z,E)-tetradec-9,11-dienoyl-CoA

MetaCyc CPD-17802

Formed in:
- O2 + 2 H+ + (11E)-Tetradecenoyl-CoA + 2 FERROCYTOCHROME-B5 <=> 2 H2O + 2 FERRICYTOCHROME-B5 + (9Z,11E)-tetradec-9,11-dienoyl-CoA (rxn47480)
Consumed in:
- 2 NADPH + 2 H+ + (9Z,11E)-tetradec-9,11-dienoyl-CoA <=> 2 NADP + CoA + (9Z,11E)-tetradeca-9,11-dien-1-ol (rxn42497)